Curated chemical-gene interactions, Comparative Toxicogenomics Database
Organism: Dreissena polymorpha

The compound results in increased expression of mRNA:
- COX1 (PMID 16799862)

Interactions in context:
- Zinc inhibits the reaction [the compound results in increased expression of COX1 mRNA] (PMID 16799862)

Compound: Cadmium (MeSH D002104)
